L-tryptophan biosynthesis in Thermobifida fusca (strain YX)

Class: Amino-acid biosynthesis

Sub-pathway: L-tryptophan from chorismate
Step 2 of 5: Anthranilate phosphoribosyltransferase, gene trpD (Tfu_1024), UniProt Q47R55, EC 2.4.2.18
  N-(5-phospho-beta-D-ribosyl)anthranilate + diphosphate = 5-phospho-alpha-D-ribose 1-diphosphate + anthranilate [RHEA:11768]
  Cofactors: Mg(2+)
  Function: Catalyzes the transfer of the phosphoribosyl group of 5-phosphorylribose-1-pyrophosphate (PRPP) to anthranilate to yield N-(5'-phosphoribosyl)-anthranilate (PRA).
  Evidence for the pathway: by sequence model
Step 4 of 5: Indole-3-glycerol phosphate synthase, gene trpC (Tfu_1164), UniProt Q47QR5, EC 4.1.1.48
  1-(2-carboxyphenylamino)-1-deoxy-D-ribulose 5-phosphate + H(+) = (1S,2R)-1-C-(indol-3-yl)glycerol 3-phosphate + CO2 + H2O [RHEA:23476]
  Evidence for the pathway: by sequence model
Step 5 of 5: Tryptophan synthase alpha chain, gene trpA (Tfu_1166), UniProt Q47QR3, EC 4.2.1.20
  (1S,2R)-1-C-(indol-3-yl)glycerol 3-phosphate + L-serine = D-glyceraldehyde 3-phosphate + L-tryptophan + H2O [RHEA:10532]
  Evidence for the pathway: by sequence model
